THE CAROTENOID BIOSYNTHETIC PATHWAY: THINKING IN ALL DIMENSIONS
THE CAROTENOID BIOSYNTHETIC PATHWAY: THINKING IN ALL DIMENSIONS. Maria Shumskaya, et al. Plant Sci. ;208:58-63. PMC3672397, F1

Gray shadows – proteins were not localized experimentally. PG globular plastoglobuli, FPG – fibrillar plastoglobuli, CR – hypothetical carotenoid crystals. For the legend, see .

Possible Homo sapiens genes, matched automatically to the figure's text: RUNX2, UBR5, SLC26A4, PTGDS, GGPS1, PPP4R3B
